# Deleted entry
EC 3.1.1.12
